beta-Alanine metabolism (pathway)

ModelSEED model template for microbial. Each reaction is followed by the functional roles that bring it into a model.

L-Aspartate + H+ => CO2 + beta-Alanine (rxn00346; conditional)
  requires: Aspartate 1-decarboxylase (EC 4.1.1.11) OR glutamate decarboxylase (EC 4.1.1.15)
ATP + L-Lysine + beta-Alanine <=> PPi + AMP + H+ + beta-Alanyl-L-lysine (rxn00659; conditional)
  requires: carnosine synthase (EC 6.3.2.11)
H2O + beta-Alanyl-L-lysine <=> L-Lysine + beta-Alanine (rxn00660; conditional)
  requires: Xaa-Arg dipeptidase (EC 3.4.13.4)
ATP + L-Arginine + beta-Alanine <=> PPi + AMP + H+ + beta-Alanyl-L-arginine (rxn00661; conditional)
  requires: carnosine synthase (EC 6.3.2.11)
H2O + beta-Alanyl-L-arginine <=> L-Arginine + beta-Alanine (rxn02766; conditional)
  requires: Xaa-Arg dipeptidase (EC 3.4.13.4)
ATP + beta-Alanine + L-Histidine <=> PPi + AMP + H+ + Carnosine (rxn00864; conditional)
  requires: carnosine synthase (EC 6.3.2.11)
H2O + Carnosine <=> beta-Alanine + L-Histidine (rxn00865; conditional)
ATP + beta-Alanine + Pantoate => PPi + AMP + H+ + PAN (rxn01791; conditional)
  requires: Pantoate--beta-alanine ligase (EC 6.3.2.1)
H2O + N-Acetyl-beta-alanine <=> Acetate + beta-Alanine (rxn00658; conditional)
ATP + beta-Alanine + 1-Methylhistidine <=> PPi + AMP + H+ + Anserine (rxn02352; conditional)
  requires: carnosine synthase (EC 6.3.2.11)
H2O + Anserine <=> beta-Alanine + 1-Methylhistidine (rxn02353; conditional)
FAD + Propionyl-CoA <=> Acrylyl-CoA + FADH2 (rxn00673; conditional)
H2O + NAD + 3-Oxopropanoate <=> NADH + 2 H+ + Malonate (rxn01172; conditional)
H2O + NADP + 3-Oxopropanoate <=> NADPH + 2 H+ + Malonate (rxn01173; conditional)
H2O + O2 + 1,3-Propanediamine <=> NH3 + H2O2 + 3-Aminopropanal (rxn02250; conditional)
NADH + 2 H+ + beta-Alanine <=> H2O + NAD + 3-Aminopropanal (rxn00653; conditional)
  requires: Aldehyde dehydrogenase (EC 1.2.1.3)
H2O + beta-Alanyl-L-arginine <=> beta-Alanine + D-Arginine (rxn15437; gapfilling)